Morphine
Homo sapiens, Comparative Toxicogenomics Database, MeSH D009020

Morphine results in increased expression of protein:
- APOB, CRP, F7 (PMID 18980684)
- FOS, NFKBIA (PMID 22258905)
- BAK1 (PMID 19070643)
- BAX (PMID 10534122)
- BCL2L11 (PMID 19292871)
- BECN1 (PMID 20190558)
- IL4 (PMID 23965172)
- KLF7 (PMID 14644156)
- SOD2 (PMID 20564181)
- USP15 (PMID 24068670)

Morphine results in decreased expression of:
- MIR107, MIR1469, MIR191, MIR1915, MIR21, MIR26A1, MIR26B, MIR320A, MIR423, MIR638, MIR99B (PMID 20564181)

Morphine results in increased expression of mRNA:
- BBC3, DDB2, EIF5A, LMX1B, NINJ1, TP53 (PMID 19397953)
- IL4 (PMID 23965172)
- KLF7 (PMID 14644156)
- NFKBIA (PMID 22258905)
- USP15 (PMID 24068670)

Morphine results in increased expression of:
- MIR132, MIR146A, MIR150, MIR155, MIR15B, MIR221, MIR23A, MIR23B (PMID 20564181)

Morphine results in increased activity of protein:
- OPRK1, OPRM1 (PMID 26476280)
- CASP3 (PMID 10534122)
- CASP8 (PMID 19070643)
- CASP9 (PMID 19292871)

Morphine results in increased phosphorylation of protein:
- MAPK1, MAPK3 (PMID 23965172)
- NFKBIA (PMID 19070643)
- OPRM1 (PMID 23300227)
- RELA (PMID 22258905)

Morphine results in increased secretion of protein:
- CCL8, IL6 (PMID 20564181)
- CYCS (PMID 19292871)

Morphine results in decreased expression of protein:
- BCL2 (PMID 10534122)
- CCL5 (PMID 11106302)

Morphine results in decreased expression of protein modified form:
- AKT1 (PMID 19239323)

Morphine results in decreased expression of protein alternative form:
- CASP8 (PMID 19239323)

Morphine results in decreased secretion of protein:
- FGF2 (PMID 20564181)

Morphine results in decreased expression of mRNA:
- IL2 (PMID 23965172)

Morphine affects the activity of protein:
- OPRM1 (PMID 11106302)

Morphine binds to protein:
- TLR4 (PMID 20178837)

Interactions in context:
- ABCB1 affects the metabolism of Morphine (PMID 23748253)
- ACHE protein results in increased chemical synthesis of Morphine (PMID 30080993)
- [ACHE protein results in increased degradation of 6-O-monoacetylmorphine] which results in increased chemical synthesis of Morphine (PMID 30080993)
- ARRB2 protein inhibits the reaction [Morphine results in decreased expression of AKT1 protein modified form] (PMID 19239323)
- ARL6IP5 mutant form inhibits the reaction [Morphine results in increased expression of OPRD1 protein] (PMID 21600884)
- ARL6IP5 mutant form inhibits the reaction [Morphine results in increased phosphorylation of MAPK1 protein] (PMID 21600884)
- ARL6IP5 mutant form inhibits the reaction [Morphine results in increased phosphorylation of MAPK3 protein] (PMID 21600884)
- ARL6IP5 mutant form inhibits the reaction [Morphine results in increased phosphorylation of PPP1R1B protein] (PMID 21600884)
- Morphine promotes the reaction [ARL6IP5 protein binds to OPRD1 protein] (PMID 21600884)
- ARRB2 gene SNP affects the susceptibility to Morphine (PMID 16103897)
- ARRB2 protein inhibits the reaction [Morphine results in decreased expression of CASP8 protein alternative form] (PMID 19239323)
- [gp120 protein, Human immunodeficiency virus 1 co-treated with Morphine] results in decreased expression of ARRB2 mRNA (PMID 19477204)
- [OPRM1 protein co-treated with Morphine] results in increased activity of ARRB2 protein (PMID 23300227)
- Morphine inhibits the reaction [Dactinomycin results in increased expression of BAX protein] (PMID 12927789)
- Morphine inhibits the reaction [Doxorubicin results in increased expression of BAX protein] (PMID 17542780)
- [[Morphine results in increased expression of BAX protein] co-treated with [Morphine results in decreased expression of BCL2 protein]] results in increased activity of CASP3 protein (PMID 10534122)
- [Morphine results in increased phosphorylation of and results in increased stability of TP53 protein] which results in increased expression of BAX protein (PMID 12702572)
- Naloxone inhibits the reaction [Morphine inhibits the reaction [Dactinomycin results in increased expression of BAX protein]] (PMID 12927789)
- PDGFB protein inhibits the reaction [Morphine results in increased expression of BAX protein] (PMID 21483469)
- BCHE protein results in increased chemical synthesis of Morphine (PMID 30080993)
- [BCHE protein results in increased degradation of 6-O-monoacetylmorphine] which results in increased chemical synthesis of Morphine (PMID 30080993)
- Morphine inhibits the reaction [BECN1 protein binds to BCL2 protein] (PMID 20190558)
- Morphine inhibits the reaction [Dactinomycin results in decreased expression of BCL2 protein] (PMID 12927789)
- Morphine inhibits the reaction [Doxorubicin results in decreased expression of BCL2 protein] (PMID 17542780)
- Naloxone inhibits the reaction [Morphine inhibits the reaction [Dactinomycin results in decreased expression of BCL2 protein]] (PMID 12927789)
- PDGFB protein inhibits the reaction [Morphine results in decreased expression of BCL2 protein] (PMID 21483469)
- Morphine inhibits the reaction [Doxorubicin results in increased cleavage of and results in increased activity of CASP3 protein] (PMID 17542780)
- Morphine results in increased activity of and results in increased cleavage of CASP3 protein (PMID 19292871)
- PDGFB protein inhibits the reaction [Morphine results in increased activity of CASP3 protein] (PMID 21483469)
- beta-funaltrexamine inhibits the reaction [Morphine results in decreased expression of CCL5 protein] (PMID 11106302)
- Naloxone inhibits the reaction [Morphine results in decreased expression of CCL5 protein] (PMID 11106302)
- [Morphine results in increased phosphorylation of and results in increased stability of TP53 protein] which results in increased expression of CDKN1A protein (PMID 12702572)
- CES2 protein results in increased chemical synthesis of Morphine (PMID 8930175)
- Cocaine inhibits the reaction [CES2 protein results in increased chemical synthesis of Morphine] (PMID 8930175)
- CTAP octapeptide inhibits the reaction [Morphine inhibits the reaction [TNF protein results in increased expression of CNR1 mRNA]] (PMID 22258905)
- Cycloheximide inhibits the reaction [Morphine inhibits the reaction [TNF protein results in increased expression of CNR1 mRNA]] (PMID 22258905)
- Morphine inhibits the reaction [TNF protein results in increased expression of CNR1 mRNA] (PMID 22258905)
- [COMT gene SNP co-treated with OPRM1 gene SNP] affects the susceptibility to Morphine (PMID 21127283)
- CTAP octapeptide inhibits the reaction [Morphine inhibits the reaction [TNF protein results in increased expression of CXCL8 mRNA]] (PMID 24068670)
- Cycloheximide inhibits the reaction [Morphine inhibits the reaction [TNF protein results in increased expression of CXCL8 mRNA]] (PMID 24068670)
- Morphine inhibits the reaction [TNF protein results in increased expression of CXCL8 mRNA] (PMID 24068670)
- Morphine inhibits the reaction [Doxorubicin affects the localization of CYCS protein] (PMID 17542780)
- CYP2D6 protein affects the chemical synthesis of Morphine (PMID 15625333)
- [CYP2D6 protein results in increased metabolism of Codeine] which results in increased chemical synthesis of Morphine (PMID 16595712, 21241245)
- Naloxone inhibits the reaction [Morphine results in increased expression of DDB2] (PMID 19397953)
- [Morphine results in increased phosphorylation of and results in increased stability of TP53 protein] which results in increased expression of FAS protein (PMID 12702572)
- Naloxone inhibits the reaction [Morphine results in decreased secretion of FGF2 protein] (PMID 20564181)
- OPRM1 protein affects the reaction [Morphine results in decreased secretion of FGF2 protein] (PMID 20564181)
- IL1RN protein affects the susceptibility to Morphine (PMID 15317861)
- CTAP octapeptide inhibits the reaction [Morphine results in increased expression of IL4 mRNA] (PMID 23965172)
- SB 203580 inhibits the reaction [Morphine results in increased expression of IL4 mRNA] (PMID 23965172)
- Acetylcysteine inhibits the reaction [Morphine results in increased phosphorylation of and results in increased activity of JUN protein] (PMID 19292871)
- Morphine results in increased phosphorylation of and results in increased activity of JUN protein (PMID 19292871)
- pyrazolanthrone inhibits the reaction [Morphine results in increased phosphorylation of and results in increased activity of JUN protein] (PMID 19292871)
- Naloxone inhibits the reaction [Morphine results in increased expression of KLF7 mRNA] (PMID 14644156)
- Morphine results in increased phosphorylation of and results in increased activity of MAPK1 protein (PMID 21483469)
- Naloxone promotes the reaction [Morphine results in increased phosphorylation of and results in increased activity of MAPK1 protein] (PMID 21483469)
- OPRD1 mutant form inhibits the reaction [Morphine results in increased phosphorylation of MAPK1 protein] (PMID 21600884)
- Morphine results in increased phosphorylation of and results in increased activity of MAPK3 protein (PMID 21483469)
- Naloxone promotes the reaction [Morphine results in increased phosphorylation of and results in increased activity of MAPK3 protein] (PMID 21483469)
- OPRD1 mutant form inhibits the reaction [Morphine results in increased phosphorylation of MAPK3 protein] (PMID 21600884)
- Calcium affects the reaction [Morphine inhibits the reaction [TNF protein results in increased degradation of NFKBIA protein]] (PMID 24068670)
- CTAP octapeptide inhibits the reaction [Morphine inhibits the reaction [TNF protein results in increased degradation of NFKBIA protein]] (PMID 24068670)
- CTAP octapeptide inhibits the reaction [Morphine results in increased expression of NFKBIA mRNA] (PMID 22258905)
- Cycloheximide inhibits the reaction [Morphine results in increased expression of NFKBIA mRNA] (PMID 22258905)
- Morphine inhibits the reaction [Doxorubicin results in increased degradation of NFKBIA protein] (PMID 17542780)
- Morphine inhibits the reaction [TNF protein results in increased ubiquitination of and results in increased degradation of NFKBIA protein] (PMID 24068670)
- NFKBIA protein affects the susceptibility to Morphine (PMID 22258905)
- USP15 mutant form inhibits the reaction [Morphine inhibits the reaction [TNF protein results in increased degradation of NFKBIA protein]] (PMID 24068670)
- OPRD1 mutant form inhibits the reaction [Morphine results in increased phosphorylation of PPP1R1B protein] (PMID 21600884)
- Morphine binds to and results in increased activity of OPRM1 protein (PMID 17656655)
- Morphine inhibits the reaction [Tretinoin results in increased expression of OPRM1 mRNA] (PMID 23608241)
- [[Naloxone binds to and results in decreased activity of OPRM1 protein] which co-treated with Morphine] results in increased expression of Cyclic AMP (PMID 11413242)
- Naloxone inhibits the reaction [Morphine inhibits the reaction [Tretinoin results in increased expression of OPRM1 mRNA]] (PMID 23608241)
- [[Naltrexone binds to and results in decreased activity of OPRM1 protein] which co-treated with Morphine] results in increased expression of Cyclic AMP (PMID 11413242)
- OPRM1 affects the susceptibility to Morphine (PMID 23748253)
- OPRM1 exon SNP results in decreased susceptibility to Morphine (PMID 15504181)
- OPRM1 protein affects the susceptibility to Morphine (PMID 22258905)
- PDGFB protein results in decreased susceptibility to Morphine (PMID 21483469)
- [Fentanyl co-treated with Morphine] results in decreased expression of POMC protein alternative form (PMID 20084599)
- Morphine inhibits the reaction [Doxorubicin affects the localization of RELA protein] (PMID 17542780)
- STAT6 gene SNP affects the susceptibility to Morphine (PMID 16103897)
- Naloxone affects the reaction [Morphine binds to TLR4 protein] (PMID 20178837)
- Morphine inhibits the reaction [Dactinomycin results in increased expression of TP53 protein modified form] (PMID 12927789)
- Morphine results in increased phosphorylation of and results in increased activity of TP53 protein (PMID 19397953)
- Morphine results in increased phosphorylation of and results in increased stability of TP53 protein (PMID 12702572)
- Naloxone inhibits the reaction [Morphine inhibits the reaction [Dactinomycin results in increased expression of TP53 protein modified form]] (PMID 12927789)
- Naloxone inhibits the reaction [Morphine results in increased expression of TP53] (PMID 19397953)
- Naloxone inhibits the reaction [Morphine results in increased phosphorylation of TP53 protein] (PMID 19397953)
- UGT1A1 protein results in increased glucuronidation of Morphine (PMID 12920162)
- UGT1A10 protein results in increased glucuronidation of Morphine (PMID 12920162)
- UGT1A3 protein results in increased glucuronidation of Morphine (PMID 12920162)
- UGT1A6 protein results in increased glucuronidation of Morphine (PMID 12920162)
- UGT1A8 protein results in increased glucuronidation of Morphine (PMID 12920162)
- UGT1A9 protein results in increased glucuronidation of Morphine (PMID 12920162)
- UGT2B7 affects the metabolism of Morphine (PMID 23748253)
- UGT2B7 protein affects the metabolism of Morphine (PMID 15286053)
- UGT2B7 protein results in increased glucuronidation of Morphine (PMID 11186130, 12756209, 12920162)
- Calcium affects the reaction [Morphine results in increased expression of USP15 mRNA] (PMID 24068670)
- CTAP octapeptide inhibits the reaction [Morphine results in increased expression of USP15 mRNA] (PMID 24068670)

Effects on cell and tissue processes:
- Morphine inhibits the reaction [Dactinomycin results in increased apoptotic DNA fragmentation], in Lymphocytes, Cell Line (PMID 12927789)
- Morphine promotes the reaction [gp120 protein, Human immunodeficiency virus 1 results in increased apoptotic DNA fragmentation], in Aborted Fetus, Brain, Neurons, Cells, Cultured (PMID 15717263)
- Morphine results in increased apoptotic DNA fragmentation, in Blood, Monocytes (PMID 9469450)
- Morphine results in increased apoptotic DNA fragmentation, in Jurkat Cells (PMID 10534122)
- Morphine results in increased apoptotic DNA fragmentation, in Blood, T-Lymphocytes (PMID 10534122)
- Morphine results in increased apoptotic DNA fragmentation, in Aborted Fetus, Microglia, Cells, Cultured (PMID 12015209)
- Morphine results in increased apoptotic DNA fragmentation, in Aborted Fetus, Neurons, Cells, Cultured (PMID 12015209)
- Morphine results in increased apoptotic DNA fragmentation, in Lung, Tumor Cells, Cultured (PMID 7848904)
- Naloxone inhibits the reaction [Morphine inhibits the reaction [Dactinomycin results in increased apoptotic DNA fragmentation]], in Lymphocytes, Cell Line (PMID 12927789)
- Naloxone inhibits the reaction [Morphine results in increased apoptotic DNA fragmentation], in Lung, Tumor Cells, Cultured (PMID 7848904)
- Nicotine inhibits the reaction [Morphine results in increased apoptotic DNA fragmentation], in Lung, Tumor Cells, Cultured (PMID 7848904)
- 2-(4-morpholinyl)-8-phenyl-4H-1-benzopyran-4-one promotes the reaction [Morphine results in increased apoptotic process], in Jurkat Cells (PMID 16529824)
- ARRB2 protein inhibits the reaction [[gp120 protein, Human immunodeficiency virus 1 co-treated with Morphine] results in increased apoptotic process], in Jurkat Cells (PMID 19477204)
- ARRB2 protein inhibits the reaction [TLR2 protein promotes the reaction [Morphine results in increased apoptotic process]], in HEK293 Cells (PMID 19071087)
- benzoylcarbonyl-aspartyl-glutamyl-valyl-aspartyl-fluoromethyl ketone inhibits the reaction [Morphine results in increased apoptotic process], in Aborted Fetus, Neurons, Cells, Cultured (PMID 12015209)
- benzoylcarbonyl-aspartyl-glutamyl-valyl-aspartyl-fluoromethyl ketone inhibits the reaction [Morphine results in increased apoptotic process], in Aborted Fetus, Microglia, Cells, Cultured (PMID 12015209)
- CASP3 protein affects the reaction [Morphine results in increased apoptotic process], in Aborted Fetus, Neurons, Cells, Cultured (PMID 12015209)
- CASP3 protein affects the reaction [Morphine results in increased apoptotic process], in Aborted Fetus, Microglia, Cells, Cultured (PMID 12015209)
- decamethonium inhibits the reaction [Nicotine inhibits the reaction [Morphine results in increased apoptotic process]], in Lung, Tumor Cells, Cultured (PMID 7848904)
- FADD gene mutant form inhibits the reaction [Morphine results in increased apoptotic process], in Jurkat Cells (PMID 16529824)
- FADD protein promotes the reaction [Morphine results in increased apoptotic process], in Jurkat Cells (PMID 16529824)
- [gp120 protein, Human immunodeficiency virus 1 co-treated with Morphine] results in increased apoptotic process, in Blood, Leukocytes, Mononuclear, Cells, Cultured (PMID 19477204)
- [gp120 protein, Human immunodeficiency virus 1 co-treated with Morphine] results in increased apoptotic process, in Jurkat Cells (PMID 19477204)
- [Hexamethonium co-treated with Morphine] results in increased apoptotic process, in Lung, Tumor Cells, Cultured (PMID 7848904)
- Hexamethonium inhibits the reaction [Nicotine inhibits the reaction [Morphine results in increased apoptotic process]], in Lung, Tumor Cells, Cultured (PMID 7848904)
- [Morphine co-treated with FASLG protein] results in increased apoptotic process, in Breast, Cell Line, Tumor (PMID 12702572)
- Morphine inhibits the reaction [Dactinomycin results in increased apoptotic process], in Lymphocytes, Cell Line (PMID 12927789)
- Morphine promotes the reaction [gp120 protein, Human immunodeficiency virus 1 results in increased apoptotic process], in Aborted Fetus, Brain, Neurons, Cells, Cultured (PMID 15717263)
- Morphine results in increased apoptotic process, in Jurkat Cells (PMID 10534122, 16529824)
- Morphine results in increased apoptotic process, in Blood, T-Lymphocytes (PMID 10534122)
- Morphine results in increased apoptotic process, in Aborted Fetus, Microglia, Cells, Cultured (PMID 12015209)
- Morphine results in increased apoptotic process, in Aborted Fetus, Neurons, Cells, Cultured (PMID 12015209)
- Morphine results in increased apoptotic process, in Blood, Lymphocytes (PMID 16192531)
- Morphine results in increased apoptotic process, in HL-60 Cells (PMID 17465212)
- Morphine results in increased apoptotic process, in Lung, Epithelial Cells, Cell Line, Tumor (PMID 17465212)
- Morphine results in increased apoptotic process, in Umbilical Veins, Endothelial Cells, Cells, Cultured (PMID 19070643)
- Morphine results in increased apoptotic process, in Brain, Epithelial Cells, Cell Line, Tumor (PMID 19292871)
- Morphine results in increased apoptotic process, in Breast, Cell Line, Tumor (PMID 12702572)
- Morphine results in increased apoptotic process, in Lung, Tumor Cells, Cultured (PMID 7848904)
- [[Morphine results in increased expression of BAX protein] co-treated with [Morphine results in decreased expression of BCL2 protein]] results in increased apoptotic process, in Jurkat Cells (PMID 10534122)
- MYD88 gene mutant form inhibits the reaction [TLR2 protein promotes the reaction [Morphine results in increased apoptotic process]], in HEK293 Cells (PMID 19071087)
- Naloxone inhibits the reaction [Morphine inhibits the reaction [Dactinomycin results in increased apoptotic process]], in Lymphocytes, Cell Line (PMID 12927789)
- Naloxone inhibits the reaction [Morphine promotes the reaction [gp120 protein, Human immunodeficiency virus 1 results in increased apoptotic process]], in Aborted Fetus, Brain, Neurons, Cells, Cultured (PMID 15717263)
- Naloxone inhibits the reaction [Morphine results in increased apoptotic process], in Aborted Fetus, Microglia, Cells, Cultured (PMID 12015209)
- Naloxone inhibits the reaction [Morphine results in increased apoptotic process], in Aborted Fetus, Neurons, Cells, Cultured (PMID 12015209)
- Naloxone inhibits the reaction [Morphine results in increased apoptotic process], in HL-60 Cells (PMID 17465212)
- Naloxone inhibits the reaction [Morphine results in increased apoptotic process], in Lung, Epithelial Cells, Cell Line, Tumor (PMID 17465212)
- Naloxone inhibits the reaction [Morphine results in increased apoptotic process], in Umbilical Veins, Endothelial Cells, Cells, Cultured (PMID 19070643)
- Naloxone inhibits the reaction [Morphine results in increased apoptotic process], in Lung, Tumor Cells, Cultured (PMID 7848904)
- Nicotine inhibits the reaction [Morphine results in increased apoptotic process], in Lung, Tumor Cells, Cultured (PMID 7848904)
- Nitric Oxide affects the reaction [Morphine results in increased apoptotic process], in Umbilical Veins, Endothelial Cells, Cells, Cultured (PMID 19070643)
- RELA protein inhibits the reaction [Morphine results in increased apoptotic process], in Jurkat Cells (PMID 16529824)
- SB 203580 inhibits the reaction [Morphine promotes the reaction [gp120 protein, Human immunodeficiency virus 1 results in increased apoptotic process]], in Aborted Fetus, Brain, Neurons, Cells, Cultured (PMID 15717263)
- TLR2 protein promotes the reaction [Morphine results in increased apoptotic process], in HEK293 Cells (PMID 19071087)
- TP53 protein promotes the reaction [Morphine results in increased apoptotic process], in Jurkat Cells (PMID 16529824)
- Morphine results in increased autophagy, in Neurons, Cell Line, Tumor (PMID 20190558)
- [Methadone co-treated with Morphine] affects the reaction [Colforsin results in increased cAMP biosynthetic process], in Cell Line, Tumor (PMID 23608241)
- [mitragynine co-treated with Morphine] affects the reaction [Colforsin results in increased cAMP biosynthetic process], in Cell Line, Tumor (PMID 23608241)
- Morphine affects the reaction [Colforsin results in increased cAMP biosynthetic process], in Cell Line, Tumor (PMID 23608241)
- [Naloxone co-treated with Morphine] affects the reaction [Colforsin results in increased cAMP biosynthetic process], in Cell Line, Tumor (PMID 23608241)
- [OPRM1 protein co-treated with Morphine] results in increased cAMP biosynthetic process, in HEK293 Cells (PMID 23300227)
- beta-funaltrexamine inhibits the reaction [Morphine results in decreased cell chemotaxis], in Microglia, Cells, Cultured (PMID 11106302)
- Morphine results in decreased cell chemotaxis, in Microglia, Cells, Cultured (PMID 11106302)
- Naloxone inhibits the reaction [Morphine results in decreased cell chemotaxis], in Microglia, Cells, Cultured (PMID 11106302)
- Morphine results in decreased cell cycle, in Breast, Cell Line, Tumor (PMID 12702572)
- BECN1 protein affects the reaction [Morphine results in increased cell death], in Neurons, Cell Line, Tumor (PMID 20190558)
- Morphine inhibits the reaction [Doxorubicin results in increased cell death], in Brain, Cell Line, Tumor (PMID 17542780)
- Morphine inhibits the reaction [linsidomine results in increased cell death], in Nervous System, Cell Line, Tumor (PMID 10395028)
- Morphine inhibits the reaction [Peroxynitrous Acid results in increased cell death], in Nervous System, Cell Line, Tumor (PMID 10395028)
- Morphine results in increased cell death, in Neurons, Cell Line, Tumor (PMID 20190558)
- Naloxone inhibits the reaction [Morphine inhibits the reaction [Doxorubicin results in increased cell death]], in Brain, Cell Line, Tumor (PMID 17542780)
- Pertussis Toxin inhibits the reaction [Morphine inhibits the reaction [Doxorubicin results in increased cell death]], in Brain, Cell Line, Tumor (PMID 17542780)
- 2-(2-amino-3-methoxyphenyl)-4H-1-benzopyran-4-one inhibits the reaction [Morphine results in increased cell population proliferation], in Umbilical Arteries, Endothelial Cells, Cells, Cultured (PMID 21197294)
- Morphine inhibits the reaction [Doxorubicin results in decreased cell population proliferation], in Brain, Cell Line, Tumor (PMID 17542780)
- Morphine inhibits the reaction [Serotonin results in increased cell population proliferation], in Cells, Cultured (PMID 99848)
- Morphine results in decreased cell population proliferation, in Brain, Epithelial Cells, Cell Line, Tumor (PMID 19292871)
- Morphine results in decreased cell population proliferation, in Lower Extremity (PMID 12702572)
- Morphine results in decreased cell population proliferation, in Breast, Cell Line, Tumor (PMID 12702572)
- Morphine results in increased cell population proliferation, in Leukocytes, Cell Line (PMID 14644156)
- Morphine results in increased cell population proliferation, in Umbilical Arteries, Endothelial Cells, Cells, Cultured (PMID 21197294)
- Naloxone inhibits the reaction [Morphine inhibits the reaction [Doxorubicin results in decreased cell population proliferation]], in Brain, Cell Line, Tumor (PMID 17542780)
- Pertussis Toxin inhibits the reaction [Morphine inhibits the reaction [Doxorubicin results in decreased cell population proliferation]], in Brain, Cell Line, Tumor (PMID 17542780)
- Morphine affects histamine secretion mediated by immunoglobulin, in Veins (PMID 8941028)
- Morphine results in increased histamine secretion mediated by immunoglobulin, in Skin, Mast Cells (PMID 2578752)
- Morphine results in increased histamine secretion mediated by immunoglobulin (PMID 1725687)
- Morphine results in decreased leukocyte chemotaxis, in Neutrophils (PMID 2968671)
- Morphine results in increased leukocyte chemotaxis, in Monocytes (PMID 9629232)
- Naloxone inhibits the reaction [Morphine results in increased leukocyte chemotaxis], in Monocytes (PMID 9629232)
- Morphine results in increased leukocyte degranulation, in Mast Cells (PMID 16765536)
- Morphine results in increased leukocyte degranulation, in Skin, Mast Cells (PMID 1725687)
- Acetylcysteine affects the reaction [Morphine results in increased MAPK cascade], in Brain, Epithelial Cells, Cell Line, Tumor (PMID 19292871)
- [gp120 protein, Human immunodeficiency virus 1 co-treated with Morphine] results in increased MAPK cascade, in Aborted Fetus, Brain, Neurons, Cells, Cultured (PMID 15717263)
- Morphine results in increased MAPK cascade, in Brain, Epithelial Cells, Cell Line, Tumor (PMID 19292871)
- Morphine results in increased MAPK cascade, in Umbilical Arteries, Endothelial Cells, Cells, Cultured (PMID 21197294)
- pyrazolanthrone affects the reaction [Morphine results in increased MAPK cascade], in Brain, Epithelial Cells, Cell Line, Tumor (PMID 19292871)
- SB 203580 inhibits the reaction [[gp120 protein, Human immunodeficiency virus 1 co-treated with Morphine] results in increased MAPK cascade], in Aborted Fetus, Brain, Neurons, Cells, Cultured (PMID 15717263)
- Morphine results in increased neutrophil activation, in Neutrophils (PMID 2968671)
- [CYP2D6 protein results in increased oxidative demethylation] which results in increased chemical synthesis of Morphine (PMID 16595712)
- Morphine results in increased receptor internalization, in HEK293 Cells (PMID 23300227)
- Morphine affects regulation of blood pressure, in Blood Vessels (PMID 9806696)
- Morphine affects regulation of heart rate, in Heart (PMID 9806696)
- Morphine results in decreased regulation of heart rate, in Heart (PMID 544111, 7669374)
- Morphine results in decreased regulation of mitochondrial membrane potential, in Umbilical Veins, Endothelial Cells, Cells, Cultured (PMID 19070643)
- Naloxone inhibits the reaction [Morphine results in decreased regulation of mitochondrial membrane potential], in Umbilical Veins, Endothelial Cells, Cells, Cultured (PMID 19070643)
- Morphine affects response to oxidative stress, in Macrophages, Cells, Cultured (PMID 20564181)
- Morphine inhibits the reaction [Doxorubicin results in increased response to oxidative stress], in Brain, Cell Line, Tumor (PMID 17542780)
- Morphine results in decreased response to oxidative stress, in Nervous System, Cell Line, Tumor (PMID 10395028)
- Morphine results in increased response to oxidative stress, in Umbilical Veins, Endothelial Cells, Cells, Cultured (PMID 19070643)
- Morphine results in increased response to oxidative stress, in Brain, Epithelial Cells, Cell Line, Tumor (PMID 19292871)
- Naloxone inhibits the reaction [Morphine results in increased response to oxidative stress], in Umbilical Veins, Endothelial Cells, Cells, Cultured (PMID 19070643)
- Morphine results in increased vasoconstriction, in Fetus, Cerebrum, Cerebral Arteries (PMID 16009644)
- Morphine results in increased vasoconstriction, in Placenta, Umbilical Arteries (PMID 16009644)
- [Diphenhydramine binds to and results in decreased activity of HRH1 protein] inhibits the reaction [Morphine results in increased vasodilation], in Veins (PMID 8941028)
- [Famotidine binds to and results in decreased activity of HRH2 protein] inhibits the reaction [Morphine results in increased vasodilation], in Veins (PMID 8941028)
- Morphine results in increased vasodilation, in Veins (PMID 8941028)
- Morphine results in increased vasodilation, in Heart, Blood Vessels (PMID 623024)
- Morphine inhibits the reaction [Maraviroc results in decreased viral entry into host cell], in Neuroglia, Cells, Cultured (PMID 23751259)
